arginine biosynthesis IV

Organism: Homo sapiens
Source: HumanCyc (Pathway Commons 12) ARGININE-SYN4-PWY

This pathway spans the mitochondrial and cytoplasmic compartments. Glutamate is formed from 2-oxoglutarate within the mitochondrial matrix. Glutamate is then transported to the cytosol. Conversion of glutamate to ornithine occurs within the cytosol. Ornithine then enters the mitochondrial matrix. Ornithine is converted to citrulline within the matrix. Citrulline is then transported to the cytosol where it is converted to arginine.

Steps in order:

1. L-glutamate + NAD(P)+ + H2O ↔ ammonia + 2-oxoglutarate + NAD(P)H + 2 H+
Reaction: glt + H2O + NAD(P)+ <=> ammonia + 2-oxoglutarate + NAD(P)H + 2 H+
Takes place in: cytosol
Enzyme or catalyst: GDH {form 2}; inhibited by GTP | GDH (GLUD2) [mitochondrion] | GDH (GLUD1) [mitochondrion] | GDH {form 1} (EC 1.4.1.3)
Where:
  GDH {form 2} = complex of 6 GDH (GLUD1)
  GDH {form 1} = complex of 6 GDH (GLUD2)
Evidence (PubMed): 11903050, 753382, 8207021
Next: step 2

2. L-glutamate + ATP + NADPH + H+ → ADP + L-glutamate gamma-semialdehyde + NADP+ + phosphate
Reaction: NADPH + glt + ATP + H+ → L-glutamate gamma-semialdehyde + NADP+ + ADP + phosphate
Takes place in: cytosol
Where:
  L-glutamate gamma-semialdehyde = L-glutamic 5-semialdehyde
Next: step 3

3. L-ornithine + 2-oxoglutarate ↔ L-glutamate + L-glutamate gamma-semialdehyde
Reaction: L-ornithine + 2-oxoglutarate <=> L-glutamate gamma-semialdehyde + glt
Takes place in: cytosol
Enzyme or catalyst: Ornithine aminotransferase, renal form (OAT) [mitochondrial matrix] | ornithine aminotransferase with cofactor pyridoxal-P (EC 2.6.1.13)
Where:
  ornithine aminotransferase = complex of 4 Ornithine aminotransferase, renal form (OAT)
Evidence (PubMed): 6819292
Next: step 4

4. L-ornithine + carbamoyl-phosphate → L-citrulline + phosphate + H+
Reaction: carbamoyl-phosphate + L-ornithine <=> H+ + phosphate + L-citrulline
Takes place in: cytosol
Enzyme or catalyst: OTCase [cytoplasm] | OTCase; inhibited by Zn2+; inhibited by dithiothreitol; inhibited by L-2-aminopentanoate; activated by 2-mercaptoethanol (EC 2.1.3.3)
Where:
  OTCase (as a complex) = complex of 3 OTCase
  L-2-aminopentanoate = L-2-aminopentanoic acid
  2-mercaptoethanol = mercaptoethanol
Evidence (PubMed): 3782067, 893420
Next: step 5

5. L-aspartate + L-citrulline + ATP ↔ L-arginino-succinate + AMP + diphosphate + H+
Reaction: ATP + asp + L-citrulline <=> diphosphate + L-arginino-succinate + H+ + AMP
Takes place in: cytosol
Enzyme or catalyst: argininosuccinate synthase | argininosuccinate synthase; activated by Mg2+ | Argininosuccinate synthase (ASS1) [cytoplasm] (EC 6.3.4.5)
Where:
  L-arginino-succinate = (N(omega)-L-arginino)succinic acid
  argininosuccinate synthase = complex of 4 Argininosuccinate synthase (ASS1)
Evidence (PubMed): 6766737, 518841
Next: step 6

6. L-arginino-succinate ↔ L-arginine + fumarate
Reaction: L-arginino-succinate <=> fumarate + arg
Takes place in: cytosol
Enzyme or catalyst: ASAL (ASL) [cytoplasm] | ASAL | argininosuccinate lyase (HS12378-MONOMER) (EC 4.3.2.1)
Where:
  ASAL = complex of 4 ASAL (ASL)
Evidence (PubMed): 6784763

Participating genes (8): ASL, ASS1, GLUD1, GLUD2, HS12378-MONOMER, OAT, OTC, argininosuccinate synthase